ketogenesis

6 reactions in ModelSEED biochemistry, ordered through shared intermediates.

1. (R)-3-Hydroxybutanoate:NAD+ oxidoreductase (rxn00992): NAD + (R)-3-Hydroxybutanoate <=> NADH + H+ + Acetoacetate. EC 1.1.1.30; dG'0 1.8 +/- 0.9 kcal/mol (openTECR)
2. Acetoacetate carboxy-lyase (acetone-forming) (rxn00995): H+ + Acetoacetate => CO2 + Acetone. EC 4.1.1.4; dG'0 -7.8 +/- 1.1 kcal/mol (Group contribution)
3. unnamed reaction (rxn43338): CoA => 2 Acetyl-CoA
4. Acetyl-CoA:acetyl-CoA C-acetyltransferase (rxn00178): 2 Acetyl-CoA <=> CoA + Acetoacetyl-CoA. EC 2.3.1.9; dG'0 5.7 +/- 0.6 kcal/mol (openTECR)
5. acetyl-CoA:acetoacetyl-CoA C-acetyltransferase (thioester-hydrolysing, carboxymethyl-forming) (rxn01454): H2O + Acetyl-CoA + Acetoacetyl-CoA => CoA + H+ + HMG-CoA. EC 2.3.3.10, 4.1.3.5; dG'0 -6.2 +/- 0.6 kcal/mol (eQuilibrator)
6. (S)-3-hydroxy-3-methylglutaryl-CoA acetoacetate-lyase (acetyl-CoA-forming) (rxn00991): HMG-CoA <=> Acetyl-CoA + Acetoacetate. EC 4.1.3.4; dG'0 -2.8 +/- 0.7 kcal/mol (eQuilibrator)

Classes: Generation of Precursor Metabolite and Energy

Contained in: Other